Essential Role of FoxO1 in the Regulation of Macrophage Function
The Essential Role of FoxO1 in the Regulation of Macrophage Function. Shan Jie Rong, et al. Biomed Res Int. 2022;2022:1068962. PMC9388302, F1

Schematic diagram for the regulatory effect of FoxO1 on macrophage. (a) The role of FoxO1 in macrophage polarization. SIRT1 can promote the deacetylation of FoxO1 in the presence of LPS stimulation, which in turn accelerates nuclear translocation of FoxO1. FoxO1 skews macrophage towards M1 phenotype through binding to the promoter regions of MHCII and IL-1β directly. The other hand, FoxO1 up-regulates the expression of IL-10 and ADAR1, which is critical for M2 induction. FoxO1-driven IRF4 transcription promotes nuclear translocation of FoxO1 mediated by inhibiting PI3K-Akt signaling. (b) The function of FoxO1 in macrophage migration. Under oxidative stress, FoxO1 signaling is enhanced through JNK-MST1 pathway and facilitates CCR2 expression, leading to reinforced macrophage migration. (c) The effect of FoxO1 activity on macrophage phagocytosis. The expression of pro-phagocytotic factor GATA6 is upregulated by nuclear FoxO1, while the phosphorylation of FoxO1 hampers the nuclear translocation of FoxO1 following mTOR activation. (d) The impact of FoxO1 on macrophage inflammasome activation. Upon activation, FoxO1 drives the transcription of IL-1β and accelerates LPS-induced mitochondrial ROS production. FoxO1 also serves as an important link bridging ROS accumulation and inflammasome activation. SIRT1, sirtuin1; ADAR1, adenosine deaminase acting on double-stranded RNA 1; MST1, Mammalian STE20-like kinase-1; CYPD, Cyclophilin D.
